A drug group

## Class
* Antibacterial
* DG01710  beta-Lactam antibiotic
* DG01714  Cephalosporin skeleton group

This drug group is Oxacephem.
KEGG drug group DG01459

## Members
* Flomoxef
* D07963  Flomoxef (INN)
* D01473  Flomoxef sodium (JP18)  <JP>
* Latamoxef
* D08109  Latamoxef (INN)
* D02198  Moxalactam disodium (USAN); Latamoxef sodium (JP18)  <JP>
